picolinate + NADPH + ATP + H(+) = picolinal + AMP + diphosphate + NADP(+)
Rhea reaction RHEA:68908

Left side:
- picolinate: CHEBI:38184; formula C6H4NO2, charge -1; SMILES O=C([O-])c1ccccn1
- NADPH [NADPH(4−)]: CHEBI:57783; formula C21H26N7O17P3, charge -4; SMILES NC(=O)C1=CN([C@@H]2O[C@H](COP(=O)([O-])OP(=O)([O-])OC[C@H]3O[C@@H](n4cnc5c(N)ncnc54)[C@H](OP(=O)([O-])[O-])[C@@H]3O)[C@@H](O)[C@H]2O)C=CC1
- ATP [ATP(4−)]: CHEBI:30616; formula C10H12N5O13P3, charge -4; SMILES Nc1ncnc2c1ncn2[C@@H]1O[C@H](COP(=O)([O-])OP(=O)([O-])OP(=O)([O-])[O-])[C@@H](O)[C@H]1O
- H(+) [hydron]: CHEBI:15378; formula H, charge 1; SMILES [H+]
Right side:
- picolinal [2-formylpyridine]: CHEBI:73012; formula C6H5NO, charge 0; SMILES O=Cc1ccccn1
- AMP [adenosine 5'-monophosphate(2−)]: CHEBI:456215; formula C10H12N5O7P, charge -2; SMILES Nc1ncnc2c1ncn2[C@@H]1O[C@H](COP(=O)([O-])[O-])[C@@H](O)[C@H]1O
- diphosphate [diphosphate(3−)]: CHEBI:33019; formula HO7P2, charge -3; SMILES O=P([O-])([O-])OP(=O)([O-])O
- NADP(+) [NADP(3−)]: CHEBI:58349; formula C21H25N7O17P3, charge -3; SMILES NC(=O)c1ccc[n+]([C@@H]2O[C@H](COP(=O)([O-])OP(=O)([O-])OC[C@H]3O[C@@H](n4cnc5c(N)ncnc54)[C@H](OP(=O)([O-])[O-])[C@@H]3O)[C@@H](O)[C@H]2O)c1
Reaction SMILES (left to right): O=C([O-])C1=NC=CC=C1.NC1=NC=NC2=C1N=CN2[C@@H]1O[C@H](COP(=O)([O-])OP(=O)([O-])OP(=O)([O-])[O-])[C@@H](O)[C@H]1O.NC(=O)C1=CN([C@@H]2O[C@H](COP(=O)([O-])OP(=O)([O-])OC[C@H]3O[C@@H](N4C=NC5=C4N=CN=C5N)[C@H](OP(=O)([O-])[O-])[C@@H]3O)[C@@H](O)[C@H]2O)C=CC1.[H+]>>[H]C(=O)C1=NC=CC=C1.NC1=NC=NC2=C1N=CN2[C@@H]1O[C@H](COP(=O)([O-])[O-])[C@@H](O)[C@H]1O.O=P([O-])([O-])OP(=O)([O-])O.NC(=O)C1=CC=C[N+]([C@@H]2O[C@H](COP(=O)([O-])OP(=O)([O-])OC[C@H]3O[C@@H](N4C=NC5=C4N=CN=C5N)[C@H](OP(=O)([O-])[O-])[C@@H]3O)[C@@H](O)[C@H]2O)=C1
Status: approved, chemically balanced.
Gene Ontology function: GO:0047683 aryl-aldehyde dehydrogenase (NADP+) activity
Specific form of: an aromatic aldehyde + AMP + diphosphate + NADP(+) = an aromatic carboxylate + NADPH + ATP + H(+) (RHEA:19229)

Enzymes curated in Swiss-Prot (1 proteins, 1 organisms):
- Neurospora crassa (strain ATCC 24698 / 74-OR23-1A / CBS 708.71 / DSM 1257 / FGSC 987): NCU05000, Carboxylic acid reductase (Q7RW48; physiological direction left-to-right; experimental; PMID:27917101)

Literature: PMID:27917101
